Pathway figure: DNA Damage Response (DDR) pathways in normal and malignant cells
Paper: DNA damage response: A barrier or a path to tumor progression?. George P. Studzinski, et al. Cancer Biol Ther. 2010 Feb;9(3):253-255. PMC2971525, F1
Text mining of the figure suggests these Homo sapiens genes: ATR, H2AX, CDC25C, CDC25A, BAX, FAS, CDK2, FOXO1

Caption: DNA Damage Response (DDR) pathways in normal and malignant cells. In normal cells, different types of genotoxic stress (e.g., DNA double-strand breaks) or DNA replication stress elicit DDR as part of the self-defense system. This involves the activation (via phosphorylation) of “sensor” kinases, ATM and ATR, which in turn activate Chk2 and Chk1 checkpoint kinases, respectively, all leading to phosphorylation of histone H2AX at the sites of DNA damage. These events invoke multiple downstream pathways which, depending on the extent of DNA damage, induce either cell cycle arrest (permitting DNA repair) or apoptosis (in case of irreparable DNA damage). Thus, cell cycle arrest can result from Chk1/2-dependent activating phosphorylation of p53 tumor suppressor gene or inactivating phosphorylation of Cdc25 family phosphatases which lead, respectively, to an upregulation of cyclin-dependent kinase inhibitor p21Waf1, or inhibition of CDK2 activity by rendering it in an inactive (phosphorylated) state. Alternatively, Chk1/2-dependent activation of p53 can induce apoptosis via upregulation and activation of a subset of pro-apoptotic proteins. A similar apoptotic effect may result from ATM-dependent phosphorylation of the nonreceptor tyrosine kinase c-Abl, which phosphorylates and activates the p53-related protein p73,, leading to induction of pro-apoptotic genes in a manner that overlaps with the effect of p53 (reviewed in ref. ). Interestingly, besides promoting cell cycle arrest, DDR-triggered inhibition of CDK2 may also contribute to the induction of pro-apoptotic genes by rendering the transcription factor FOXO-1 in its active (unphosphorylated) state. In accordance with the data obtained by Oka et al. colon tumorigenesis is associated with a gradual activation of the upstream DDR elements (ATM, Chk2 and H2AX) but, paradoxically, this does not result in an increased apoptosis induction, suggesting that malignant transformation may result in impairments of the DDR pathways downstream from Chk1/2 and the ATM-cAbl pathway (indicated by red crosses).
